Activation mechanism of NRF2 and downstream transcription events
Tumor cell survival pathways activated by photodynamic therapy: a molecular basis for pharmacological inhibition strategies. Mans Broekgaarden, et al. Cancer Metastasis Rev. 2015;34:643-690. PMC4661210, F3

The activation mechanism of NRF2 and downstream transcription events. Under normophysiological conditions, NRF2 is sequestered in an inactive cytoplasmic complex with KEAP1. Under oxidative stress conditions, ROS mediate the oxidation (ox) of essential cysteines in the NRF2-binding domain of KEAP1, which deters complex formation. NRF2 can be additionally oxidized at Cys183 by ROS under prooxidative conditions, which enables its nuclear translocation. Moreover, ROS can activate the ASK1 pathway, in which the MAPKs JNK1 and p38α/β phosphorylate (P) NRF2 at Ser40, leading to its activation. Subsequently, NRF2 translocates to the nucleus where it dimerizes with AP-1 transcription factors (Section ) and initiates the transcription of antioxidant enzymes (e.g., glutathione synthesis) and multidrug transporters (ABCC2, ABCC3, ABCC4, ABCC6 and ABCG2)

Candidate Homo sapiens genes, from OCR of the figure and alias matching: KEAP1, SRXN1, EPHX1, GCLC, GCLM, HMOX1, CES1, NQO1, NQO2, ABCC3, ABCC6, ABCC2, ABCC4, ABCG2
